# Tnfaip3 (tumor necrosis factor, alpha-induced protein 3)

Organism: Mus musculus
Source: TRRUST v2
Content: regulatory links found by sentence-based text mining and checked by hand

Activated targets (2):
- Ppara (peroxisome proliferator activated receptor alpha): PMID 19877201
- Bax (BCL2-associated X protein): PMID 17982095
